Subunit: STX1A
Organism: Homo sapiens

Complexes listed under this subunit:
- SNARE complex (STX1A, SNAP29): SNAP29, STX1A [CORUM, Compleat, hu.MAP3; PMID 11707603]
- SNARE complex STX1A-SNAP25-VAMP1: VAMP1, SNAP25, STX1A [ComplexPortal; PMID 29139159, 26635000, 14755292, 37848589, 20798282]